MNXR121676: RXN-3588.c

Reaction: daidzein 7-O-beta-D-glucoside + 2 H(+) + malonate = malonyldaidzin + H2O
Mass and charge balanced.

The same reaction in each source database:
- MetaCyc RXN-3588: malonyldaidzin + H2O => H+ + malonate + daidzin
- ModelSEED rxn23865 (RXN-3588.c): H2O + Malonyldaidzin = H+ + Malonate + Daidzin
